Pathway figure: Molecular mechanism of Chinese medicines regulating the treatment of chronic liver disease
Paper: Progress of mitochondrial and endoplasmic reticulum-associated signaling and its regulation of chronic liver disease by Chinese medicine. Yang Zheng, et al. World J Hepatol. 2024 Apr 27;16(4). PMC11056900, F4
Automatic matches of the figure's words to Homo sapiens gene names (unchecked): SOD1, SOD2, SOD3, TNF, CXCL8, IL6, NFKB1

Caption: Molecular mechanism of Chinese medicines regulating the treatment of chronic liver disease. Silymarin increases the expression of superoxide dismutase (SOD) to reduce the levels of reactive oxygen species (ROS) and TNF-α, IL-6, IL-8, etc. to stabilize the endoplasmic reticulum (ER). Rhein is capable of anti-lipid peroxidation and scavenging of ROS, and inhibits the activities of TNF-a and IL-1β to stabilize the ER. vA significantly reduces malondialdehyde and elevates the levels of SOD to reduce ROS in mitochondria. vA has the ability to reduce lipid accumulation in hepatocytes and protect ER and Ca2+ homeostasis. quercetin inhibits alcohol and Ca2+ homeostasis through the regulation of PERK-MAMs pathway. VA has the ability to reduce intracellular lipid accumulation in hepatocytes and effectively protect ER and Ca2+ homeostasis. quercetin inhibits alcohol-induced iron death in hepatocytes and alleviates alcoholic liver injury through the regulation of the PERK-MAMs pathway. Composite glycyrrhizin tablets inhibit NF-κB pro-inflammatory signaling and IL-6 and IL-1β activities by inhibiting NF-κB pro-inflammatory signaling and IL-6 and IL-1β activities. transduction and IL-6 and IL-8 expression to inhibit hepatic injury, and also by promoting SOD and GSH expression as well as inhibiting malondialdehyde synthesis, induced hepatocellular injury. GSH passages inhibit ROS generation and attenuate hepatic injury caused by oxidative stress. ROS: Reactive oxygen species; ERS: Endoplasmic reticulum stress; SOD: Superoxide dismutase
